# CAZyme families acting on xyloglucan;arabinogalactan;beta-mannan

Family to substrate map curated by dbCAN from CAZy.

CBM62: The CBM62 module of Clostridium thermocellum Cthe_2193 protein binds galactose moieties found on xyloglucan, arabinogalactan and galactomannan.; acts on xyloglucan, arabinogalactan and galactomannan